Propranolol
Callitrichinae, Comparative Toxicogenomics Database, MeSH D011433

Interactions in context:
- CYP2C19 protein results in increased oxidation of Propranolol (PMID 19853591)
- [N-3-benzylnirvanol results in decreased activity of CYP2C19 protein] which results in decreased oxidation of Propranolol (PMID 19853591)
- CYP2C8 protein results in increased oxidation of Propranolol (PMID 19853591)
- CYP2D6 protein results in increased oxidation of Propranolol (PMID 19853591)
- [Quinidine results in decreased activity of CYP2D6 protein] which results in decreased oxidation of Propranolol (PMID 19853591)
- CYP3A4 protein results in increased oxidation of Propranolol (PMID 19853591)
